Kinetic measurements of one enzymatic reaction
Bacillus badius: phenylalanine dehydrogenase (EC 1.4.1.20), pdh (Q59224). Source: Single amino acid substitution in Bacillus sphaericus phenylalanine dehydrogenase dramatically increases its discrimination between phenylalanine and tyrosine substrates (PMID 12234181).
  forward direction; rate law Michaelis-Menten; recombinant; pH 10.4, 25 °C; Km(L-Phenylalanine) 8.7e-05 ± 8.7e-06 M, concentration(NAD+) 0.0025 M, kcat 39 ± 1.5 s^-1, kcat/Km(L-Phenylalanine) 4.48e+05 M^-1 s^-1
Bacillus badius: phenylalanine dehydrogenase (EC 1.4.1.20), pdh (Q59224). Source: Discrimination of aliphatic substrates by a single amino acid substitution in Bacillus badius and Bacillus sphaericus phenylalanine dehydrogenases (PMID 19270409).
  forward direction; recombinant; 25 °C; concentration(NAD+) 0.0025 M, Km(L-Phenylalanine) 8.7e-05 M, kcat 39 s^-1, kcat/Km(L-Phenylalanine) 4.48e+05 M^-1 s^-1
  forward direction
Bacillus badius: phenylalanine dehydrogenase (EC 1.4.1.20), pdh (Q59224). Source: Increase of Bacillus badius Phenylalanine dehydrogenase specificity towards phenylalanine substrate by site- directed mutagenesis (PMID 29051071).
  forward direction; rate law Michaelis-Menten; recombinant; 25 °C; concentration(NAD+) 0.0025 M, kcat/Km(L-Phenylalanine) 6.09e+05 M^-1 s^-1, kcat 50 s^-1, Km(L-Phenylalanine) 8e-05 M
  forward direction
Bacillus badius: phenylalanine dehydrogenase (EC 1.4.1.20), pdh (Q59224). Source: Phenylalanine dehydrogenase of Bacillus badius. Purification, characterization and gene cloning (PMID 3311741).
  forward direction
  reverse direction
Lysinibacillus sphaericus: phenylalanine dehydrogenase (EC 1.4.1.20), pdh (P23307). Source: Single amino acid substitution in Bacillus sphaericus phenylalanine dehydrogenase dramatically increases its discrimination between phenylalanine and tyrosine substrates (PMID 12234181).
  forward direction; rate law Michaelis-Menten; recombinant; pH 10.4, 25 °C; Km(L-Phenylalanine) 0.0011 ± 7e-05 M, kcat/Km(L-Phenylalanine) 6.2e+04 M^-1 s^-1, kcat 68 ± 1.4 s^-1, concentration(NAD+) 0.0025 M
  forward direction
  reverse direction; rate law Michaelis-Menten; recombinant; pH 8.6, 25 °C; kcat/Km(Phenylpyruvate) 3.05e+05 M^-1 s^-1, concentration(NADH) 0.0001 M, Km(Phenylpyruvate) 0.00037 ± 3.5e-05 M, kcat 113 ± 5.3 s^-1
  reverse direction
Lysinibacillus sphaericus: phenylalanine dehydrogenase (EC 1.4.1.20), pdh (P23307). Source: Kinetic analysis of phenylalanine dehydrogenase mutants designed for aliphatic amino acid dehydrogenase activity with guidance from homology-based modelling (PMID 14622249).
  forward direction; rate law Michaelis-Menten; pH 10.4, 25 °C; concentration(NAD+) 0.0025 M, kcat/Km(L-Phenylalanine) 6.18e+04 M^-1 s^-1, kcat 68 ± 1.4 s^-1, Km(L-Phenylalanine) 0.0011 ± 7e-05 M
  forward direction
  reverse direction
Lysinibacillus sphaericus: phenylalanine dehydrogenase (EC 1.4.1.20), pdh (P23307). Source: Discrimination of aliphatic substrates by a single amino acid substitution in Bacillus badius and Bacillus sphaericus phenylalanine dehydrogenases (PMID 19270409).
  forward direction
  values for mutant G124S N-terminal His6-tagged, 25.0 °C: Km(L-Phenylalanine) 0.0037 M, Km(NAD+) 0.00018 M, kcat(L-Phenylalanine) 0.78 s^-1, kcat/Km(L-Phenylalanine) 210 M^-1 s^-1
Thermoactinomyces intermedius: phenylalanine dehydrogenase (EC 1.4.1.20), pdh (P22823). Source: Site-directed mutagenesis of a hexapeptide segment involved in substrate recognition of phenylalanine dehydrogenase from Thermoactinomyces intermedius (PMID 8407879).
  forward direction; pH 10.8, 22 °C; concentration(unknown compound) 0.021 mg/ml, kcat 45 s^-1, Km(NAD+) 0.00017 M, Km(L-Phenylalanine) 0.00011 M, kcat/Km(L-Phenylalanine) 4.1e+05 M^-1 s^-1, concentration(NAD+) 0 to 0.0005 M
  forward direction
  reverse direction; pH 9.5, 22 °C; kcat/Km(Phenylpyruvate) 1.5e+06 M^-1 s^-1, Km(Phenylpyruvate) 6e-05 M, Km(NADH) 8.3e-05 M, kcat 91 s^-1, concentration(NH3) 0.2 M, concentration(NADH) 0 to 0.0001 M
  reverse direction

Reaction: NAD+ + H2O + L-Phenylalanine <-> NADH + H+ + NH3 + Phenylpyruvate (SABIO-RK)